Pathway: L-proline biosynthesis
Organism: Paraburkholderia xenovorans (strain LB400)

Class: Amino-acid biosynthesis

Sub-pathway: L-glutamate 5-semialdehyde from L-glutamate
Step 1 of 2: Glutamate 5-kinase, gene proB (Bxeno_A3885), UniProt Q13U16, EC 2.7.2.11
  L-glutamate + ATP = L-glutamyl 5-phosphate + ADP [RHEA:14877]
  Location: Cytoplasm
  Function: Catalyzes the transfer of a phosphate group to glutamate to form L-glutamate 5-phosphate.
  Evidence for the pathway: by sequence model
Step 2 of 2: Gamma-glutamyl phosphate reductase, gene proA (Bxeno_A3816), UniProt Q13U85, EC 1.2.1.41
  L-glutamate 5-semialdehyde + phosphate + NADP(+) = L-glutamyl 5-phosphate + NADPH + H(+) [RHEA:19541]
  Location: Cytoplasm
  Evidence for the pathway: by sequence model
